Organism: Saccharomyces cerevisiae S288C
Source: YeastPathways SGD 22.5

Steps:
1. glycerone phosphate + NADH + H+ => NAD+ + sn-glycerol 3-phosphate (EC 1.1.1.8)
   enzyme: glycerol-3-phosphate dehydrogenase (NAD+), encoded by GPD2 (YOL059W)
   enzyme: glycerol-3-phosphate dehydrogenase, encoded by GUT2 (YIL155C)
   enzyme: glycerol 3-phosphate dehydrogenase, encoded by GPD1 (YDL022W); inhibited by β-D-fructose 1,6-bisphosphate (competitive), ADP, NAD+ (competitive), ATP; Km glycerone phosphate 540 µM, NADH 230 µM; evidence: experimental, PMID 1499720
2. sn-glycerol 3-phosphate + an acyl-[acyl-carrier protein] => a soluble [acyl-carrier protein] + a 2-lysophosphatidate (EC 2.3.1.15)
3. an acyl-CoA + a 2-lysophosphatidate => a phosphatidate + coenzyme A (EC 2.3.1.51)
   enzyme: lysophosphatidic acid acyltransferase, encoded by LOA1 (YPR139C), ICT1 (YLR099C)
   enzyme: 1-acyl-sn-gylcerol-3-phosphate acyl transferase, encoded by SLC1 (YDL052C)

Genes (8): GPD2, GUT2, GPD1, LOA1, ICT1, SLC1, GPT2, SCT1

The pathway described above is: phosphatidate biosynthesis II (the glycerol-3-phosphate pathway)

Identifier: PWY3O-6499
Synonyms: phosptidsyn; phosphatidic acid biosynthesis II (the glycerol-3-phosphate pathway)
Pathway class: Phospholipid Biosynthesis
Part of: superpathway of phosphatidate biosynthesis
Linked pathways: a phosphatidate -> diacylglycerol and triacylglycerol biosynthesis -> CDP-diacylglycerol biosynthesis; glycerone phosphate -> glycolysis I (from glucose 6-phosphate)
References: PMID 9401016, 10617610, 16916618, 24520995, 17726007, 22090344, 10542045

Summary:
Phosphatidic acid (PA) is a central intermediate in the biosynthesis of phospholipids and triacylglycerols. In S. cerevisiae, de novo synthesis of PA occurs primarily through two acylation pathways: the glycerol-3-phosphate (G3P) pathway and the dihydroxyacetone phosphate (DHAP) pathway. In both routes of PA synthesis, G3P and DHAP are converted to lysophosphatidic acid (LPA) and subsequently acylated to PA by 1-acyl-sn-G3P acyltransferases (Slc1p, Ale1p, and Loa1p). G3P/DHAP acyltransferases (Sct1p and Gpt2p) catalyze the first step in both pathways, acylating G3P to LPA or DHAP to 1-acyl-DHAP. Further conversion of 1-acyl-DHAP to LPA occurs via a NADPH-dependent reaction catalyzed by 1-acyl-DHAP reductase (Ayr1p). After its formation from LPA, PA can be cleaved to diacylglycerol by phosphatidate phosphatases (Pah1p, Dpp1p, Lpp1p, and App1p) for the biosynthesis of triacylglycerols. Alternatively, PA can be converted by CDP-DAG synthases (Cds1p and Tam41p) to cytidine diphosphate diacylglycerol (CDP-DAG), the precursor to all major phospholipids in S. cerevisiae.

The universal route of PA biosynthesis is the G3P pathway, which exists in prokaryotes, plants, yeast, and mammalian cells. In contrast, the DHAP pathway is present only in yeast and mammals. Aside from these de novo pathways, PA synthesis may also occur through alternative routes such as phosphorylation of diacylglycerol by DAG kinase (Dgk1p in yeast) and hydrolysis of phosphatidylcholine by phospholipase D (Spo14p in yeast).

References: [PMID 24520995][PMID 17726007][PMID 22090344][PMID 10542045]
